Organism: Homo sapiens

Regulation collected from pathway and interaction resources:
- PRMT1 (Protein arginine N-methyltransferase 1) inhibits [this gene product] [SIGNOR; PMID 24726729]
- AR (Androgen receptor) regulates transcription of [this gene product] [HTRIdb; PMID 20610535]
- FOXP3 (Forkhead box protein P3) regulates transcription of [this gene product] [HTRIdb; PMID 20554955]
- Methylation at Arg25 by PRMT1 [SIGNOR; PMID 24726729]
- Methylation at Arg27 by PRMT1 [SIGNOR; PMID 24726729]
- Binding partners, no direction known: BRIX1 [HINT, SPIKE; PMID 17353931, 33961781, 17145710]; EBNA1BP2 [HINT, SPIKE; PMID 17353931, 33961781, 17145710]; RPL36 [HINT, SPIKE; PMID 17353931, 33961781]; RSL1D1 [HINT, SPIKE; PMID 17353931, 33961781, 17145710]; TRIM56 [HINT, SPIKE; PMID 17353931, 33961781, 17145710]

Intercellular roles and location: intracellular

Target: CNBP
Identifier: P62633
Protein name: CCHC-type zinc finger nucleic acid binding protein